Arginase (arg2, UniProt Q6PH54)

Organism: not recorded
EC: 3.5.3.1

Reactions catalysed:
L-Arginine + Water => Ornithine + Urea